miltefosine
organism not stated, Comparative Toxicogenomics Database, MeSH C039128

Interactions in context:
- miltefosine inhibits the reaction [Guanidine promotes the reaction [SOD1 protein mutant form binds to SOD1 protein mutant form]] (PMID 27556028)

Effects on cell and tissue processes:
- miltefosine inhibits the reaction [Guanidine promotes the reaction [[SOD1 protein mutant form binds to SOD1 protein mutant form] which results in increased protein homooligomerization]] (PMID 27556028)
